# Chalcone
KEGG compound C01484
Also called: Benzylideneacetophenone; 1,3-Diphenyl-2-propen-1-one

Properties:
- Formula: C15H12O
- Exact mass: 208.0888
- Mol weight: 208.25

Classification:
- Lipids > PK  Polyketides > PK12 Flavonoids > PK1212 Chalcones and dihydrochalcones

Cross-references:
- CAS: 94-41-7
- PubChem: 4654
- ChEBI: 27618 48965
- J-GLOBAL: J4.699J
